Lipopolysaccharide biosynthesis in Burkholderia pseudomallei (strain 1710b)

Class: Bacterial outer membrane biogenesis

Member: 3-deoxy-manno-octulosonate cytidylyltransferase, gene kdsB (BURPS1710b_1081), UniProt Q3JVB0, EC 2.7.7.38
  3-deoxy-alpha-D-manno-oct-2-ulosonate + CTP = CMP-3-deoxy-beta-D-manno-octulosonate + diphosphate [RHEA:23448]
  Location: Cytoplasm
  Evidence for the pathway: by sequence model
